Reaction: pyruvate [side 1] + Chitobiose-6-phosphate [side 1] = Chitobiose [side 2] + phosphoenolpyruvate [side 1]
Not balanced or not checked. Transport between compartments.
Compounds:
- pyruvate (MNXM23; chebi:15361), C3H3O3, charge -1, SMILES CC(=O)C(=O)[O-]
- Chitobiose-6-phosphate (MNXM726814; biggM:chit6p)
- Chitobiose (MNXM731383; biggM:chitob)
- phosphoenolpyruvate (MNXM73; chebi:58702), C3H2O6P, charge -3, SMILES C=C(OP(=O)([O-])[O-])C(=O)[O-]

The same reaction in each source database:
- BiGG: Pyruvate [cytosol] + Chitobiose-6-phosphate [cytosol] = Phosphoenolpyruvate [cytosol] + Chitobiose C16H28N2O11 [periplasm]

Names: Chitobiose transport via PTS

Source identifiers: BiGG CHITOBpts
MetaNetX MNXR96715
